# Glycolysis (SMP0000040, PW000146)

Organism: Homo sapiens
Category: Metabolite Pathway / Metabolic

## Steps
1. α-D-Glucose <=> β-D-Glucose; enzyme: Aldose 1-epimerase (GALM); EC 5.1.3.3; in Cytosol
2. Adenosine triphosphate + β-D-Glucose => Adenosine diphosphate + β-D-Glucose 6-phosphate; enzyme: Hexokinase-2 (HK2); EC 2.7.1.1; in Cytosol
3. β-D-Glucose 6-phosphate <=> Fructose 6-phosphate; enzyme: Glucose-6-phosphate isomerase (GPI); EC 5.3.1.9; in Cytosol
4. Fructose 6-phosphate <=> Glucose 6-phosphate; enzyme: Glucose-6-phosphate isomerase (GPI); EC 5.3.1.9; in Cytosol
5. Adenosine triphosphate + Fructose 6-phosphate => Adenosine diphosphate + Fructose 1,6-bisphosphate; enzyme: 6-phosphofructokinase, muscle type (PFKM); EC 2.7.1.11; in Cytosol
6. Fructose 1,6-bisphosphate => Dihydroxyacetone phosphate + D-Glyceraldehyde 3-phosphate; enzyme: Fructose-bisphosphate aldolase A (ALDOA); EC 4.1.2.13; in Cytosol
7. NAD + Phosphoric acid + D-Glyceraldehyde 3-phosphate <=> NADH + Glyceric acid 1,3-biphosphate; enzyme: Glyceraldehyde-3-phosphate dehydrogenase (GAPDH); in Cytosol
8. Glyceric acid 1,3-biphosphate <=> 2,3-Diphosphoglyceric acid; enzyme: Bisphosphoglycerate mutase (BPGM); in Cytosol
9. 2,3-Diphosphoglyceric acid + Water <=> Phosphate + 3-Phosphoglyceric acid; enzyme: Phosphoglycerate mutase 1 (PGAM1); in Cytosol
10. 3-Phosphoglyceric acid <=> 2-Phospho-D-glyceric acid; enzyme: Phosphoglycerate mutase 2 (PGAM2); in Cytosol
11. 2-Phospho-D-glyceric acid <=> Phosphoenolpyruvic acid + Water; enzyme: Alpha-enolase (ENO1); EC 4.2.1.11; in Cytosol
12. 2,3-Diphosphoglyceric acid + Water <=> Phosphate + 3-Phosphoglyceric acid; enzyme: Bisphosphoglycerate mutase (BPGM); in Cytosol
13. Adenosine diphosphate + Glyceric acid 1,3-biphosphate => Adenosine triphosphate + 3-Phosphoglyceric acid; enzyme: Phosphoglycerate kinase 1 (PGK1); EC 2.7.2.3; in Cytosol
14. Dihydroxyacetone phosphate <=> D-Glyceraldehyde 3-phosphate; in Cytosol
15. Glucose 1-phosphate + Water => Phosphate + D-Glucose; enzyme: Glucose-6-phosphatase (G6PC1); EC 3.1.3.9; in Cytosol
16. Transport: D-Glucose [Cytosol] => D-Glucose; transporter: Solute carrier family 2, facilitated glucose transporter member 2 (SLC2A2) in Cell Membrane
17. Adenosine triphosphate + D-Glucose => Glucose 6-phosphate + Adenosine diphosphate; enzyme: Hexokinase-2 (HK2); EC 2.7.1.1; in Cytosol
18. Adenosine triphosphate + Pyruvic acid <=> Adenosine diphosphate + Phosphoenolpyruvic acid; enzyme: Pyruvate kinase PKLR (PKLR); EC 2.7.1.40; in Cytosol
19. Adenosine triphosphate + α-D-Glucose => Glucose 6-phosphate + Adenosine diphosphate; enzyme: Hexokinase-2 (HK2); EC 2.7.1.1; in Cytosol

## Linked pathways
Thiamine Metabolism (SMP0000076) via D-Glyceraldehyde 3-phosphate, Phosphoenolpyruvic acid; Pentose Phosphate Pathway (SMP0000031) via Glucose 1-phosphate, D-Glyceraldehyde 3-phosphate; Glycerolipid Metabolism (SMP0000039) via D-Glyceraldehyde 3-phosphate, 3-Phosphoglyceric acid; Galactose Metabolism (SMP0000043) via D-Glucose, D-Glyceraldehyde 3-phosphate; Starch and Sucrose Metabolism (SMP0000058) via Glucose 1-phosphate; Fructose and Mannose Degradation (SMP0000064) via D-Glyceraldehyde 3-phosphate, Fructose 6-phosphate; Pyruvate Metabolism (SMP0000060) via Pyruvic acid; Tyrosine Metabolism (SMP0000006) via Pyruvic acid; Nucleotide Sugars Metabolism (SMP0000010) via Glucose 1-phosphate; Pantothenate and CoA Biosynthesis (SMP0000027) via Pyruvic acid

## Proteins
Phosphoglycerate mutase 2 (PGAM2, P15259); Phosphoglycerate mutase 1 (PGAM1, P18669); Bisphosphoglycerate mutase (BPGM, P07738); Glucose-6-phosphatase (G6PC1, P35575); Hexokinase-2 (HK2, P52789); Glucose-6-phosphate isomerase (GPI, P06744); Phosphoglycerate kinase 1 (PGK1, P00558); Glyceraldehyde-3-phosphate dehydrogenase (GAPDH, P04406); Aldose 1-epimerase (GALM, Q96C23); 6-phosphofructokinase, muscle type (PFKM, P08237); Pyruvate kinase isozymes R/L (PKLR, P30613); Solute carrier family 2, facilitated glucose transporter member 2 (SLC2A2, P11168); Fructose-bisphosphate aldolase A (ALDOA, P04075); Alpha-enolase (ENO1, P06733)

## Metabolites
2,3-Diphosphoglyceric acid; 2-Phospho-D-glyceric acid; 3-Phosphoglyceric acid; Adenosine diphosphate; Adenosine triphosphate; D-Glucose; D-Glyceraldehyde 3-phosphate; Dihydroxyacetone phosphate; Fructose 1,6-bisphosphate; Fructose 6-phosphate; Glucose 1-phosphate; Glucose 6-phosphate; Glyceric acid 1,3-biphosphate; NAD; NADH; Phosphate; Phosphoenolpyruvic acid; Phosphoric acid; Pyruvic acid; Water; α-D-Glucose; β-D-Glucose; β-D-Glucose 6-phosphate

## Description
Glycolysis is a metabolic pathway with sequence of ten reactions involving ten intermediate compounds that converts glucose to pyruvate. Glycolysis release free energy for forming high energy compound such as ATP and NADH. Glycolysis is consisted of two phases, which one of them is chemical priming phase and second phase is energy-yielding phase. As the starting compound of chemical priming phase, D-glucose can be obtained from galactose metabolism or imported by monosaccharide-sensing protein 1 from outside of cell. D-Glucose is catalyzed by probable hexokinase-like 2 protein to form glucose 6-phosphate which is powered by ATP. Glucose 6-phosphate transformed to fructose 6-phosphate by glucose-6-phosphate isomerase, which the later compound will be converted to fructose 1,6-bisphosphate, which is the last reaction of chemical priming phase by 6-phosphofructokinase with cofactor magnesium, and it is also powered by ATP. Before entering the second phase, aldolase catalyzing the hydrolysis of F1,6BP into dihydroxyacetone phosphate and glyceraldehyde 3-phosphate. Dihydroxyacetone phosphate and glyceraldehyde 3-phosphate can convert to each other bidirectionally by facilitation of triosephosphate isomerase. The second phase of glycolysis is yielding-energy phase that produce ATP and NADH. At the first step, D-glyceraldehyde 3-phosphate is catalyzed to glyceric acid 1,3-biphosphate by glyceraldehyde-3-phosphate dehydrogenase with NAD, which also generate NADH. ATP is generated through the reaction that convert glyceric acid 1,3-biphosphate to 3-phosphoglyceric acid. Phosphoglycerate mutase 2 catalyze 3-phosphoglyceric acid to 2-Phospho-D-glyceric acid, and alpha-enolase with cofactor magnesium catalyzes 2-Phospho-D-glyceric acid to phosphoenolpyruvic acid. Eventually, plastidial pyruvate kinase 4 converts phosphoenolpyruvic acid to pyruvate with cofactor magnesium and potassium and ADP. Pyruvate will undergo pyruvate metabolism, tyrosine metabolism and pantothenate and CoA biosynthesis.

## References
PMID 3399500, PMID 14702039, PMID 16641997, PMID 23185017, PMID 8250948, PMID 8786021